ecm no

Organism: Plasmodium falciparum 3D7
Source: Malaria Parasite Metabolic Pathways (MPMP)

Roles in the map and the genes that fill them:
- PF3D7_0621000
